Pathway figure: Signaling pathway that results in the production of tumor necrosis factor alpha (TNFA) in macrophages after the stimulation by lead and lipopolysaccharide (LPS)
Paper: Lead (Pb) Exposure Enhances Expression of Factors Associated with Inflammation. Emilia Metryka, et al. Int J Mol Sci. 2018 Jun;19(6):1813. PMC6032409, F3
Candidate Homo sapiens genes, from OCR of the figure and alias matching: CD14, TLR4, MYD88
Candidate Mus musculus genes, from OCR of the figure and alias matching: Cd14, Myd88, Apk

Caption: The signaling pathway that results in the production of tumor necrosis factor alpha (TNF-α) in macrophages after the stimulation by lead and lipopolysaccharide (LPS). Lead increases the expression of TNF-α in LPS-treated cells via post-transcriptional mechanisms. It thus increases the effect of lipopolysaccharide (LPS) that is uptaken by the CD14 receptor (cluster of differentiation 14) and its co-receptor TLR 4 (Toll-like receptor TLR 4). The diagram shows some of the transmitters potentially mediating the regulation of TNF-α expression. The signal is transmitted via the MyD88 adapter protein (myeloid differentiation primary response gene 88). One of the activated pathways is the MAPK pathway. MEK1/2 (mitogen-activated protein kinase kinase), MAPK (mitogen-activated protein kinases), and activator protein 1 (AP-1) are activated. The NF-κB factor (nuclear factor kappa B) activation pathway is also stimulated by the regulation of IKKs (IκB kinase) activity. The resulting AP-1 and NF-κB lead to enhanced transcription of TNF-α mRNA. PI3K–AKT pathway is also activated. Attachment of LPS to the receptor leads to the phosphorylation of PI3K (phosphoinositide 3-kinase), which then activates AKT (protein kinase B). There is a mutual adjustment between the NF-κB and PI3K–AKT signaling pathways. The activation of the above-mentioned signaling pathways by LPS and Pb results in enhanced TNF-α synthesis.
